# tetrahydroxynaphthalene reductase
EC 1.1.1.252
Class: Oxidoreductases > Acting on the CH-OH group of donors > With NAD+ or NADP+ as acceptor
Systematic name: scytalone:NADP+ Delta5-oxidoreductase

Reaction
  scytalone + NADP+ = 1,3,6,8-tetrahydroxynaphthalene + NADPH + H+

Reactions in KEGG
  Vermelone + NADP+ <=> 1,3,8-Naphthalenertriol + NADPH + H+ (R03322)
  Scytalone + NADP+ <=> 1,3,6,8-Naphthalenetetrol + NADPH + H+ (R02906)

Substrates
  scytalone; NADP+

Products
  1,3,6,8-tetrahydroxynaphthalene; NADPH; H+

Comment
  Reduces 1,3,6,8-tetrahydroxynaphthalene to scytalone and also reduces 1,3,8-trihydroxynaphthalene to vermelone. Involved with EC 4.2.1.94 scytalone dehydratase in the biosynthesis of melanin in pathogenic fungi.

Orthologs
  tetrahydroxynaphthalene reductase (THNR, K17739)

History
  EC 1.1.1.252 created 1992 as EC 1.3.1.50, transferred 1999 to EC 1.1.1.252

References
  Wheeler MH and Greenblatt GA. The inhibition of melanin biosynthetic reactions in Pyricularia oryzae by compounds that prevent rice blast disease. Exp Mycol 12:151-160 (1988)
  Vidal-Cros A et al. Polyhydroxynaphthalene reductase involved in melanin biosynthesis in Magnaporthe grisea. Purification, cDNA cloning and sequencing. Eur J Biochem 219:985-92 (1994) PMID:8112349
  Thompson JE et al. Trihydroxynaphthalene reductase from Magnaporthe grisea: realization of an active center inhibitor and elucidation of the kinetic mechanism. Biochemistry 36:1852-60 (1997) PMID:9048570
